Organism: Escherichia coli K-12 MG1655
Source: ECMDB

Reactions of these enzymes among the pathway's metabolites:
1. gamma-Glutamylcysteine + Glycine + Adenosine triphosphate => Hydrogen ion + Phosphate + Adenosine diphosphate + Glutathione + ADP; enzyme: Glutathione synthetase (gshB)
2. Glutathione + 1-Nitronaphthalene-5,6-oxide => 1-Nitro-5-glutathionyl-6-hydroxy-5,6-dihydronaphthalene; enzyme: Glutathione S-transferase (gst)
3. 1-Nitronaphthalene-5,6-oxide + Glutathione => 1-Nitro-5-hydroxy-6-glutathionyl-5,6-dihydronaphthalene; enzyme: Glutathione S-transferase (gst)
4. Glutathione + 1-Nitronaphthalene-7,8-oxide => 1-Nitro-7-glutathionyl-8-hydroxy-7,8-dihydronaphthalene; enzyme: Glutathione S-transferase (gst)
5. 1-Nitronaphthalene-7,8-oxide + Glutathione => 1-Nitro-7-hydroxy-8-glutathionyl-7,8-dihydronaphthalene; enzyme: Glutathione S-transferase (gst)
6. Glutathione + 2,2-Dichloroacetaldehyde => S-(Formylmethyl)glutathione; enzyme: Glutathione S-transferase (gst)

Proteins:
D-serine/D-alanine/glycine transporter (cycA, Z5819, P0AAE1); Glutamate--cysteine ligase (gshA, b2688, P0A6W9); Glutamate/aspartate periplasmic-binding protein (gltI, b0655, P37902); Glutamate/aspartate transport ATP-binding protein gltL (gltL, b0652, P0AAG3); Glutamate/aspartate transport system permease protein gltJ (gltJ, b0654, P0AER3); Glutamate/aspartate transport system permease protein gltK (gltK, b0653, P0AER5); Glutathione S-transferase (gst, b1635, P0A9D2); Glutathione reductase (gor, b3500, P06715); Glutathione synthetase (gshB, b2947, P04425); Proton glutamate symport protein (gltP, b4077, P21345); Sodium/glutamate symport carrier protein (gltS, b3653, P0AER8)

Metabolites:
1-Nitro-5-glutathionyl-6-hydroxy-5,6-dihydronaphthalene; 1-Nitro-5-hydroxy-6-glutathionyl-5,6-dihydronaphthalene; 1-Nitro-7-glutathionyl-8-hydroxy-7,8-dihydronaphthalene; 1-Nitro-7-hydroxy-8-glutathionyl-7,8-dihydronaphthalene; 1-Nitronaphthalene-5,6-oxide; 1-Nitronaphthalene-7,8-oxide; 2,2-Dichloroacetaldehyde; ADP; Adenosine triphosphate; Glutathione; Glutathione disulfide; Glycine; Hydrogen ion; L-Cysteine; L-Glutamate; NADP; NADPH; Phosphate; S-(Formylmethyl)glutathione; Sodium; Water; gamma-Glutamylcysteine

Pathway: glutathione metabolism II (PW001927)